Autotaxin/Lysophosphatidic Acid Axis: From Bone Biology to Bone Disorders
Autotaxin/Lysophosphatidic Acid Axis: From Bone Biology to Bone Disorders. Candide Alioli, et al. Int J Mol Sci. 2022 Apr;23(7):3427. PMC8998661, F2

ATX/LPA signaling insight in osteoblastic lineage. From left to right, osteoblastic differentiation sequence from MSCs to osteocyte: in the upper part of the figure the canonical transduction pathway downstream of LPA1 and LPA4 activated receptors are shown. At the bottom part their consequent transcription activation: LPA signals directly through LPA1 and LPA4 receptors interplay and via further cross-talk with active βcatenin (grey stone) and FGFs signaling pathway (green lines). At early osteoblast stages, LPA1 receptor is predominant and induces osteoblast commitment and differentiation via Gi signaling activating early gene expression ALP, Col1, BSP (bottom part of the figure- represented by black arrows). Potential synergy with ROCK1/Beta catenin pathway leading to possible transcriptional co-operation to enhance transcription is shown by discontinuous green arrow. In full mature osteoblasts, LPA4 expression increases and its downstream signaling prevails to block/control osteoblastic differentiation by ROCK1/Beta catenin inhibition (continuous red line). In osteocytes, LPA1 signaling is again predominant. LPA1 co-operate with FGF2 (continuous green arrow) and probably with FGF7 to promote E11, Dmp1, Dkk1 expression and osteocyte specification (black arrows).

Text mining of the figure suggests these Homo sapiens genes: LPA, SRF, LRP6, RHOA, ROCK1, DMP1, DKK1, LRP5, CTNNB1, MSC
Text mining of the figure suggests these Mus musculus genes: Srf, alp, Ccnd1, Om, Lrp6, Rhoa, Rock1, Bsp, Dmp1, Dkk1, Lrp5, Ctnnb1, Msc
